MNXR177776: RXN1A0-6321.c

Reaction: 2 Dihydrokalafungin = actinorhodin intermediate
Not balanced or not checked.
Compounds:
- Dihydrokalafungin (MNXM3977; chebi:31491), C16H14O6, charge 0, SMILES C[C@H]1O[C@H](CC(=O)O)CC2=C1C(=O)C1=C(C=CC=C1O)C2=O
- actinorhodin intermediate (MNXM491054; seedM:cpd26553), C32H24O12, charge -2, SMILES C[C@H]1O[C@H](CC(=O)[O-])CC2=C1C(=O)C1=C(O)C(C3=C(O)C4=C(C=C3)C(=O)C3=C(C4=O)[C@@H](C)O[C@H](CC(=O)[O-])C3)=CC=C1C2=O

The same reaction in each source database:
- ModelSEED rxn26496 (RXN1A0-6321.c): 2 Dihydrokalafungin = 2 H+ + actinorhodin intermediate
